# alpha-(1->3) branching sucrase
KEGG ortholog K23396
Symbol: brsB
EC: 2.4.1.362

## Functional classification
KEGG Orthology (KO) > Not Included in Pathway or Brite > Unclassified: metabolism > Enzymes with EC numbers
Enzymes > 2. Transferases > 2.4  Glycosyltransferases > 2.4.1  Hexosyltransferases > 2.4.1.362  alpha-(1->3) branching sucrase

## References
Vuillemin M et al. Characterization of the First alpha-(1->3) Branching Sucrases of the GH70 Family. J Biol Chem 291:7687-702 (2016) PMID:26763236
